Pathway figure: Notch signaling in GBM progression
Paper: Glioblastoma multiforme: insights into pathogenesis, key signaling pathways, and therapeutic strategies. Ashkan Pouyan, et al. Mol Cancer. 2025;24(NA). PMC11863469, F12
Possible Homo sapiens genes, matched automatically to the figure's text: HEYL, HEY1, HEY2, HES1, PTEN

Caption: Notch signaling in GBM progression. Notch signaling is activated through ligand-receptor interactions, where the Delta ligand binds to the Notch receptor. This binding triggers Notch cleavage by ADAM10 and Gamma-secretase, releasing the Notch Intracellular Domain (NICD). The NICD translocates to the nucleus, where it interacts with Co-Repressors (Co-R) and the CSL transcription factor to regulate the expression of target genes involved in proliferation, differentiation, and survival. In contrast, when NICD is absent, Notch signaling is inhibited, and Co-R and CSL complexes suppress gene expression. Dysregulation of this pathway is associated with elevated VEGF and pAKT levels and decreased PTEN expression, promoting tumor growth. These changes drive increased tumor cell proliferation, angiogenesis, and metastasis, contributing to the aggressive behavior of GBM
